CXCL16: innate immunity interactions
Curated in InnateDB. Organism: Homo sapiens.

Cxcr6 interacts with CXCL16 (physical association). biophysical, PMID 11017100